MNXR120274: reaction in the MetaNetX namespace

Reaction: D-alanine (MNXM1105731) + a nascent peptidoglycan with L,D cross links (meso-diaminopimelate containing) (MNXM147994) = a nascent peptidoglycan with (L-alanyl-gamma-D-glutamyl-meso-2,6-diaminopimeloyl-D-alanine) tetrapeptide (MNXM146520) + a peptidoglycan internal segment with (L-alanyl-gamma-D-glutamyl-meso-2,6-diaminopimeloyl-D-alanine) tetrapeptide (MNXM147999)
Not balanced or not checked.

The same reaction in each source database:
- MetaCyc RXN-16660: a nascent peptidoglycan with (L-alanyl-gamma-D-glutamyl-meso-2,6-diaminopimeloyl-D-alanine) tetrapeptide + a peptidoglycan internal segment with (L-alanyl-gamma-D-glutamyl-meso-2,6-diaminopimeloyl-D-alanine) tetrapeptide => a nascent peptidoglycan with L,D cross links (meso-diaminopimelate containing) + D-alanine
